an alpha-Neu5Ac-(2->3)-beta-D-Gal-(1->4)-beta-D-GlcNAc6S derivative + GDP-beta-L-fucose = an alpha-Neu5Ac-(2->3)-beta-D-Gal-(1->4)-[alpha-L-Fuc-(1->3)]-beta-D-GlcNAc6S derivative + GDP + H(+)
Rhea reaction RHEA:62004

Left side:
- an alpha-Neu5Ac-(2->3)-beta-D-Gal-(1->4)-beta-D-GlcNAc6S derivative [N-acetyl-α-neuraminosyl-(2→3)-β-D-galactosyl-(1→4)-N-acetyl-β-D-6-sulfooxy-glucosaminide(2−)]: CHEBI:145345; formula C25H39N2O22SR, charge -2; SMILES *O[C@@H]1O[C@H](COS(=O)(=O)[O-])[C@@H](O[C@@H]2O[C@H](CO)[C@H](O)[C@H](O[C@]3(C(=O)[O-])C[C@H](O)[C@@H](NC(C)=O)[C@H]([C@H](O)[C@H](O)CO)O3)[C@H]2O)[C@H](O)[C@H]1NC(C)=O
- GDP-beta-L-fucose [GDP-β-L-fucose(2−)]: CHEBI:57273; formula C16H23N5O15P2, charge -2; SMILES C[C@@H]1O[C@H](OP(=O)([O-])OP(=O)([O-])OC[C@H]2O[C@@H](n3cnc4c(=O)[nH]c(N)nc43)[C@H](O)[C@@H]2O)[C@@H](O)[C@H](O)[C@@H]1O
Right side:
- an alpha-Neu5Ac-(2->3)-beta-D-Gal-(1->4)-[alpha-L-Fuc-(1->3)]-beta-D-GlcNAc6S derivative [N-acetyl-α-neuraminosyl-(2→3)-β-D-galactosyl-(1→4)-[α-L-fucosyl-(1→3)]-N-acetyl-β-D-6-sulfooxy-glucosaminide(2−)]: CHEBI:145344; formula C31H49N2O26SR, charge -2; SMILES *O[C@@H]1O[C@H](COS(=O)(=O)[O-])[C@@H](O[C@@H]2O[C@H](CO)[C@H](O)[C@H](O[C@]3(C(=O)[O-])C[C@H](O)[C@@H](NC(C)=O)[C@H]([C@H](O)[C@H](O)CO)O3)[C@H]2O)[C@H](O[C@@H]2O[C@@H](C)[C@@H](O)[C@@H](O)[C@@H]2O)[C@H]1NC(C)=O
- GDP [GDP(3−)]: CHEBI:58189; formula C10H12N5O11P2, charge -3; SMILES Nc1nc2c(ncn2[C@@H]2O[C@H](COP(=O)([O-])OP(=O)([O-])[O-])[C@@H](O)[C@H]2O)c(=O)[nH]1
- H(+) [hydron]: CHEBI:15378; formula H, charge 1; SMILES [H+]
Reaction SMILES (left to right): *O[C@@H]1O[C@H](COS(=O)(=O)[O-])[C@@H](O[C@@H]2O[C@H](CO)[C@H](O)[C@H](O[C@]3(C(=O)[O-])C[C@H](O)[C@@H](NC(C)=O)[C@]([H])([C@H](O)[C@H](O)CO)O3)[C@H]2O)[C@H](O)[C@H]1NC(C)=O.C[C@@H]1O[C@H](OP(=O)([O-])OP(=O)([O-])OC[C@H]2O[C@@H](N3/C=N\C4=C3N=C(N)NC4=O)[C@H](O)[C@@H]2O)[C@@H](O)[C@H](O)[C@@H]1O>>*O[C@@H]1O[C@H](COS(=O)(=O)[O-])[C@@H](O[C@@H]2O[C@H](CO)[C@H](O)[C@H](O[C@]3(C(=O)[O-])C[C@H](O)[C@@H](NC(C)=O)[C@]([H])([C@H](O)[C@H](O)CO)O3)[C@H]2O)[C@H](O[C@@H]2O[C@@H](C)[C@@H](O)[C@@H](O)[C@@H]2O)[C@H]1NC(C)=O.NC1=NC2=C(N=CN2[C@@H]2O[C@H](COP(=O)([O-])OP(=O)([O-])[O-])[C@@H](O)[C@H]2O)C(=O)N1.[H+]
Status: approved, chemically balanced.

Enzymes curated in Swiss-Prot (9 proteins, 5 organisms):
- Homo sapiens (Human): FUT4, Alpha-(1,3)-fucosyltransferase 4 (P22083; physiological direction left-to-right; by similarity); FUT7, Alpha-(1,3)-fucosyltransferase 7 (Q11130; physiological direction left-to-right; experimental; PMID:8752218)
- Mus musculus (Mouse): Fut4, Alpha-(1,3)-fucosyltransferase 4 (Q11127; physiological direction left-to-right; experimental; PMID:11485743); Fut7, Alpha-(1,3)-fucosyltransferase 7 (Q11131; physiological direction left-to-right; experimental; PMID:11485743, PMID:8752218)
- Bos taurus (Bovine): FUT7, Alpha-(1,3)-fucosyltransferase 7 (G3MZR2; physiological direction left-to-right; by similarity); FUT4, Alpha-(1,3)-fucosyltransferase 4 (Q8HZR3; physiological direction left-to-right; by similarity)
- Pan troglodytes (Chimpanzee): FUT4, Alpha-(1,3)-fucosyltransferase 4 (Q659K9; physiological direction left-to-right; by similarity)
- Rattus norvegicus (Rat): Fut4, Alpha-(1,3)-fucosyltransferase 4 (Q62994; physiological direction left-to-right; by similarity); Fut7, Alpha-(1,3)-fucosyltransferase 7 (Q712G6; physiological direction left-to-right; by similarity)

Literature: PMID:8752218
